Fatty acid metabolism in Ogataea polymorpha
Subsystem of hanpo-GEM, a genome-scale metabolic model of Ogataea polymorpha. It holds 78 reactions and 17 genes.

reaction | equation | compartment | EC | gene rule | PMID
r_0100: acetyl-CoA C-acyltransferase (palmitoyl-CoA) | 3-oxooctadecanoyl-CoA + coenzyme A => acetyl-CoA + palmitoyl-CoA | peroxisome | 2.3.1.16 | Hanpo2_16634 or Hanpo2_93183 | -
r_0123: acyl-CoA oxidase (hexadecanoyl-CoA) | oxygen + palmitoyl-CoA => hexadec-2-enoyl-CoA + hydrogen peroxide | peroxisome | 1.3.3.6 | Hanpo2_15513 | -
r_0101: acetyl-CoA C-acyltransferase (tetracosanoyl-CoA) | 3-oxohexacosanoyl-CoA + coenzyme A => acetyl-CoA + tetracosanoyl-CoA | peroxisome | 2.3.1.16 | Hanpo2_16634 or Hanpo2_93183 | -
r_2241: acyl-CoA oxidase (tetracosanoyl-CoA) | oxygen + tetracosanoyl-CoA => hydrogen peroxide + trans-tetracos-2-enoyl-CoA | peroxisome | 1.3.3.6 | Hanpo2_15513 | 12697341
r_0102: acetyl-CoA C-acyltransferase (myristoyl-CoA) | 3-oxopalmitoyl-CoA + coenzyme A => acetyl-CoA + myristoyl-CoA | peroxisome | 2.3.1.16 | Hanpo2_16634 or Hanpo2_93183 | -
r_0125: acyl-CoA oxidase (tetradecanoyl-CoA) | myristoyl-CoA + oxygen => hydrogen peroxide + trans-tetradec-2-enoyl-CoA | peroxisome | 1.3.3.6 | Hanpo2_15513 | -
r_0103: acetyl-CoA C-acetyltransferase | 2 acetyl-CoA <=> acetoacetyl-CoA + coenzyme A | cytoplasm | 2.3.1.9 | Hanpo2_16634 | -
r_0104: acetyl-CoA C-acetyltransferase | 2 acetyl-CoA <=> acetoacetyl-CoA + coenzyme A | mitochondrion | 2.3.1.9 | Hanpo2_16634 | -
r_0105: acetyl-CoA C-acyltransferase (lauroyl-CoA) | 3-oxotetradecanoyl-CoA + coenzyme A => acetyl-CoA + lauroyl-CoA | peroxisome | 2.3.1.16 | Hanpo2_16634 or Hanpo2_93183 | -
r_0121: acyl-CoA oxidase (dodecanoyl-CoA) | lauroyl-CoA + oxygen => hydrogen peroxide + trans-dodec-2-enoyl-CoA | peroxisome | 1.3.3.6 | Hanpo2_15513 | -
r_0106: acetyl-CoA C-acyltransferase (octanoyl-CoA) | 3-oxodecanoyl-CoA + coenzyme A => acetyl-CoA + octanoyl-CoA | peroxisome | 2.3.1.16 | Hanpo2_16634 or Hanpo2_93183 | -
r_2238: acyl-CoA oxidase (octanoyl-CoA) | octanoyl-CoA + oxygen => hydrogen peroxide + trans-oct-2-enoyl-CoA | peroxisome | 1.3.3.6 | Hanpo2_15513 | 12697341
r_0107: acetyl-CoA C-acyltransferase (decanoyl-CoA) | 3-oxolauroyl-CoA + coenzyme A => acetyl-CoA + decanoyl-CoA | peroxisome | 2.3.1.16 | Hanpo2_16634 or Hanpo2_93183 | -
r_0120: acyl-CoA oxidase (decanoyl-CoA) | decanoyl-CoA + oxygen => hydrogen peroxide + trans-dec-2-enoyl-CoA | peroxisome | 1.3.3.6 | Hanpo2_15513 | -
r_0108: acetyl-Coa carboxylase | acetyl-CoA + ATP + bicarbonate => ADP + H+ + malonyl-CoA + phosphate | mitochondrion | 6.3.4.14, 6.4.1.2 | Hanpo2_16497 | 14761959
r_0109: acetyl-CoA carboxylase, reaction | acetyl-CoA + ATP + bicarbonate => ADP + H+ + malonyl-CoA + phosphate | cytoplasm | 6.3.4.14 | Hanpo2_15371 and Hanpo2_16497 | -
r_2140: fatty-acyl-CoA synthase (n-C16:0CoA) | acetyl-CoA + 21 H+ + 7 malonyl-CoA + 14 NADPH => 7 carbon dioxide + 7 coenzyme A + 7 H2O + 14 NADP(+) + palmitoyl-CoA | cytoplasm | 2.3.1.86 | Hanpo2_89872 and Hanpo2_16241 | 22345606
r_2141: fatty-acyl-CoA synthase (n-C18:0CoA) | acetyl-CoA + 24 H+ + 8 malonyl-CoA + 16 NADPH => 8 carbon dioxide + 8 coenzyme A + 8 H2O + 16 NADP(+) + stearoyl-CoA | cytoplasm | 2.3.1.86 | Hanpo2_89872 and Hanpo2_16241 | 22345606
r_0122: acyl-CoA oxidase (hexacosanoyl-CoA) | hexacosanoyl-CoA + oxygen => hydrogen peroxide + trans-hexacos-2-enoyl-CoA | peroxisome | 1.3.3.6 | Hanpo2_15513 | -
r_2142: B-ketoacyl-ACP synthase (acetoacetyl-ACP) | acetyl-ACP + carboxyacetyl-ACP + H+ => carbon dioxide + ACP1 + acetoacetyl-ACP | mitochondrion | 2.3.1.41 | Hanpo2_74431 and OLD_sce_YKL192C | 8412701
r_2151: enoyl-ACP reductase (butanoyl-ACP) | H+ + NADPH + trans-but-2-enoyl-ACP => NADP(+) + butanoyl-ACP | mitochondrion | 1.3.1.104 | Hanpo2_17423 | 11509667
r_2143: B-ketoacyl-ACP synthase (3-oxo-hexanoyl-ACP) | carboxyacetyl-ACP + H+ + butanoyl-ACP => carbon dioxide + ACP1 + 3-oxo-hexanoyl-ACP | mitochondrion | 2.3.1.41 | Hanpo2_74431 and OLD_sce_YKL192C | 8412701
r_2152: enoyl-ACP reductase (hexanoyl-ACP) | H+ + NADPH + trans-hex-2-enoyl-ACP => NADP(+) + hexanoyl-ACP | mitochondrion | 1.3.1.104 | Hanpo2_17423 | 11509667
r_2144: B-ketoacyl-ACP synthase (3-oxo-octanoyl-ACP) | carboxyacetyl-ACP + H+ + hexanoyl-ACP => carbon dioxide + ACP1 + 3-oxo-octanoyl-ACP | mitochondrion | 2.3.1.41 | Hanpo2_74431 and OLD_sce_YKL192C | 8412701
r_2153: enoyl-ACP reductase (octanoyl-ACP) | H+ + NADPH + trans-oct-2-enoyl-ACP => NADP(+) + octanoyl-ACP | mitochondrion | 1.3.1.104 | Hanpo2_17423 | 11509667
r_2154: elongase I (3-oxotetradecanoyl-CoA) | lauroyl-CoA + malonyl-CoA + H+ => carbon dioxide + coenzyme A + 3-oxotetradecanoyl-CoA | endoplasmic reticulum membrane | 2.3.1.199 | Hanpo2_85337 or Hanpo2_87824 | 22345606
r_2161: B-ketoacyl-CoA reductase ((S)-3-hydroxytetradecanoyl-CoA) | H+ + 3-oxotetradecanoyl-CoA + NADPH => NADP(+) + (S)-3-hydroxytetradecanoyl-CoA | endoplasmic reticulum membrane | 1.1.1.330 | Hanpo2_15214 | 22345606
r_2168: B-hydroxyacyl-CoA dehydratase (trans-tetradec-2-enoyl-CoA) | (S)-3-hydroxytetradecanoyl-CoA <=> H2O + trans-tetradec-2-enoyl-CoA | endoplasmic reticulum membrane | 4.2.1.134 | Hanpo2_17379 | 22345606
r_2175: trans-2-enoyl-CoA reductase (n-C14:0CoA) | H+ + NADPH + trans-tetradec-2-enoyl-CoA => myristoyl-CoA + NADP(+) | endoplasmic reticulum membrane | 1.3.1.93 | Hanpo2_15639 | -
r_2155: elongase I (3-oxopalmitoyl-CoA) | malonyl-CoA + H+ + myristoyl-CoA => carbon dioxide + coenzyme A + 3-oxopalmitoyl-CoA | endoplasmic reticulum membrane | 2.3.1.199 | Hanpo2_85337 or Hanpo2_87824 | 22345606
r_2162: B-ketoacyl-CoA reductase ((S)-3-hydroxypalmitoyl-CoA) | H+ + 3-oxopalmitoyl-CoA + NADPH => NADP(+) + (S)-3-hydroxypalmitoyl-CoA | endoplasmic reticulum membrane | 1.1.1.330 | Hanpo2_15214 | 22345606
r_2169: B-hydroxyacyl-CoA dehydratase (trans-hexadec-2-enoyl-CoA) | (S)-3-hydroxypalmitoyl-CoA <=> H2O + trans-hexadec-2-enoyl-CoA | endoplasmic reticulum membrane | 4.2.1.134 | Hanpo2_17379 | 22345606
r_2176: trans-2-enoyl-CoA reductase (n-C16:0CoA) | H+ + NADPH + trans-hexadec-2-enoyl-CoA => palmitoyl-CoA + NADP(+) | endoplasmic reticulum membrane | 1.3.1.93 | Hanpo2_15639 | -
r_2156: elongase II (3-oxooctadecanoyl-CoA) | malonyl-CoA + H+ + palmitoyl-CoA => carbon dioxide + coenzyme A + 3-oxooctadecanoyl-CoA | endoplasmic reticulum membrane | 2.3.1.199 | Hanpo2_85337 or Hanpo2_87824 | 22345606
r_2163: B-ketoacyl-CoA reductase (3-hydroxyoctadecanoyl-CoA) | H+ + 3-oxooctadecanoyl-CoA + NADPH => NADP(+) + 3-hydroxyoctadecanoyl-CoA | endoplasmic reticulum membrane | 1.1.1.330 | Hanpo2_15214 | 22345606
r_2170: B-hydroxyacyl-CoA dehydratase (trans-octadec-2-enoyl-CoA) | 3-hydroxyoctadecanoyl-CoA <=> H2O + trans-octadec-2-enoyl-CoA | endoplasmic reticulum membrane | 4.2.1.134 | Hanpo2_17379 | 22345606
r_2177: trans-2-enoyl-CoA reductase (n-C18:0CoA) | H+ + NADPH + trans-octadec-2-enoyl-CoA => stearoyl-CoA + NADP(+) | endoplasmic reticulum membrane | 1.3.1.93 | Hanpo2_15639 | -
r_2157: elongase II or III (3-oxoicosanoyl-CoA) | malonyl-CoA + H+ + stearoyl-CoA => carbon dioxide + coenzyme A + 3-oxoicosanoyl-CoA | endoplasmic reticulum membrane | 2.3.1.199 | Hanpo2_85337 or Hanpo2_87824 | 22345606
r_2164: B-ketoacyl-CoA reductase (3-hydroxyicosanoyl-CoA) | H+ + 3-oxoicosanoyl-CoA + NADPH => NADP(+) + 3-hydroxyicosanoyl-CoA | endoplasmic reticulum membrane | 1.1.1.330 | Hanpo2_15214 | 22345606
r_2171: B-hydroxyacyl-CoA dehydratase (trans-icos-2-enoyl-CoA) | 3-hydroxyicosanoyl-CoA <=> H2O + trans-icos-2-enoyl-CoA | endoplasmic reticulum membrane | 4.2.1.134 | Hanpo2_17379 | 22345606
r_2178: trans-2-enoyl-CoA reductase (n-C20:0CoA) | H+ + NADPH + trans-icos-2-enoyl-CoA => icosanoyl-CoA + NADP(+) | endoplasmic reticulum membrane | 1.3.1.93 | Hanpo2_15639 | -
r_2158: elongase II or III (3-oxodocosanoyl-CoA) | malonyl-CoA + H+ + icosanoyl-CoA => carbon dioxide + coenzyme A + 3-oxodocosanoyl-CoA | endoplasmic reticulum membrane | 2.3.1.199 | Hanpo2_85337 or Hanpo2_87824 | 22345606
r_2165: B-ketoacyl-CoA reductase (3-hydroxydocosanoyl-CoA) | H+ + 3-oxodocosanoyl-CoA + NADPH => NADP(+) + 3-hydroxydocosanoyl-CoA | endoplasmic reticulum membrane | 1.1.1.330 | Hanpo2_15214 | 22345606
r_2172: B-hydroxyacyl-CoA dehydratase (trans-docos-2-enoyl-CoA) | 3-hydroxydocosanoyl-CoA <=> H2O + trans-docos-2-enoyl-CoA | endoplasmic reticulum membrane | 4.2.1.134 | Hanpo2_17379 | 22345606
r_2179: trans-2-enoyl-CoA reductase (n-C22:0CoA) | H+ + NADPH + trans-docos-2-enoyl-CoA => docosanoyl-CoA + NADP(+) | endoplasmic reticulum membrane | 1.3.1.93 | Hanpo2_15639 | -
r_2159: elongase II or III (3-oxotetracosanoyl-CoA) | malonyl-CoA + H+ + docosanoyl-CoA => carbon dioxide + coenzyme A + 3-oxotetracosanoyl-CoA | endoplasmic reticulum membrane | 2.3.1.199 | Hanpo2_85337 or Hanpo2_87824 | 22345606
r_2166: B-ketoacyl-CoA reductase (3-hydroxytetracosanoyl-CoA) | H+ + 3-oxotetracosanoyl-CoA + NADPH => NADP(+) + 3-hydroxytetracosanoyl-CoA | endoplasmic reticulum membrane | 1.1.1.330 | Hanpo2_15214 | 22345606
r_2173: B-hydroxyacyl-CoA dehydratase (trans-tetracos-2-enoyl-CoA) | 3-hydroxytetracosanoyl-CoA <=> H2O + trans-tetracos-2-enoyl-CoA | endoplasmic reticulum membrane | 4.2.1.134 | Hanpo2_17379 | 22345606
r_2180: trans-2-enoyl-CoA reductase (n-C24:0CoA) | H+ + NADPH + trans-tetracos-2-enoyl-CoA => tetracosanoyl-CoA + NADP(+) | endoplasmic reticulum membrane | 1.3.1.93 | Hanpo2_15639 | -
r_2160: elongase III (3-oxohexacosanoyl-CoA) | malonyl-CoA + H+ + tetracosanoyl-CoA => carbon dioxide + coenzyme A + 3-oxohexacosanoyl-CoA | endoplasmic reticulum membrane | 2.3.1.199 | Hanpo2_85337 or Hanpo2_87824 | 22345606
r_2167: B-ketoacyl-CoA reductase ((S)-3-hydroxyhexacosanoyl-CoA) | H+ + 3-oxohexacosanoyl-CoA + NADPH => NADP(+) + (S)-3-hydroxyhexacosanoyl-CoA | endoplasmic reticulum membrane | 1.1.1.330 | Hanpo2_15214 | 22345606
r_2174: B-hydroxyacyl-CoA dehydratase (trans-hexacos-2-enoyl-CoA) | (S)-3-hydroxyhexacosanoyl-CoA <=> H2O + trans-hexacos-2-enoyl-CoA | endoplasmic reticulum membrane | 4.2.1.134 | Hanpo2_17379 | 22345606
r_2181: trans-2-enoyl-CoA reductase (n-C26:0CoA) | H+ + NADPH + trans-hexacos-2-enoyl-CoA => NADP(+) + hexacosanoyl-CoA | endoplasmic reticulum membrane | 1.3.1.93 | Hanpo2_15639 | -
r_2183: stearoyl-CoA desaturase (n-C18:0CoA -> n-C18:1CoA), ER membrane | H+ + stearoyl-CoA + oxygen + NADH => 2 H2O + NAD + oleoyl-CoA | endoplasmic reticulum membrane | 1.14.19.1 | Hanpo2_15704 or Hanpo2_17196 | 22345606
r_2182: palmitoyl-CoA desaturase (n-C16:0CoA -> n-C16:1CoA), ER membrane | H+ + palmitoyl-CoA + oxygen + NADH => 2 H2O + palmitoleoyl-CoA(4-) + NAD | endoplasmic reticulum membrane | 1.14.19.1 | Hanpo2_15704 or Hanpo2_17196 | 22345606
r_2242: acyl-CoA oxidase (palmitoleoyl-CoA) | oxygen + palmitoleoyl-CoA(4-) => hydrogen peroxide + trans-2,cis-9-hexadecadienoyl-CoA | peroxisome | 1.3.3.6 | Hanpo2_15513 | 12697341
r_2245: acyl-CoA oxidase (oleoyl-CoA) | oleoyl-CoA + oxygen => hydrogen peroxide + trans-2,cis-9-octadecadienoyl-CoA | peroxisome | 1.3.3.6 | Hanpo2_15513 | 12697341
r_2283: acetyl-CoA C-acyltransferase (acetyl-CoA) | coenzyme A + acetoacetyl-CoA => 2 acetyl-CoA | peroxisome | 2.3.1.16 | Hanpo2_16634 or Hanpo2_93183 | 12697341
r_2284: acetyl-CoA C-acyltransferase (butanoyl-CoA) | coenzyme A + 3-oxohexanoyl-CoA => acetyl-CoA + butanoyl-CoA | peroxisome | 2.3.1.16 | Hanpo2_16634 or Hanpo2_93183 | 12697341
r_2236: acyl-CoA oxidase (butanoyl-CoA) | oxygen + butanoyl-CoA => hydrogen peroxide + but-2-enoyl-CoA | peroxisome | 1.3.3.6 | Hanpo2_15513 | 12697341
r_2285: acetyl-CoA C-acyltransferase (hexanoyl-CoA) | coenzyme A + 3-oxooctanoyl-CoA => acetyl-CoA + hexanoyl-CoA | peroxisome | 2.3.1.16 | Hanpo2_16634 or Hanpo2_93183 | 12697341
r_2237: acyl-CoA oxidase (hexanoyl-CoA) | oxygen + hexanoyl-CoA => hydrogen peroxide + trans-hex-2-enoyl-CoA | peroxisome | 1.3.3.6 | Hanpo2_15513 | 12697341
r_2286: acetyl-CoA C-acyltransferase (stearoyl-CoA) | coenzyme A + 3-oxoicosanoyl-CoA => acetyl-CoA + stearoyl-CoA | peroxisome | 2.3.1.16 | Hanpo2_16634 or Hanpo2_93183 | 12697341
r_0124: acyl-CoA oxidase (octadecanoyl-CoA) | oxygen + stearoyl-CoA => hydrogen peroxide + trans-octadec-2-enoyl-CoA | peroxisome | 1.3.3.6 | Hanpo2_15513 | -
r_2287: acetyl-CoA C-acyltransferase (icosanoyl-CoA) | coenzyme A + 3-oxodocosanoyl-CoA => acetyl-CoA + icosanoyl-CoA | peroxisome | 2.3.1.16 | Hanpo2_16634 or Hanpo2_93183 | 12697341
r_2239: acyl-CoA oxidase (icosanoyl-CoA) | oxygen + icosanoyl-CoA => hydrogen peroxide + trans-icos-2-enoyl-CoA | peroxisome | 1.3.3.6 | Hanpo2_15513 | 12697341
r_2288: acetyl-CoA C-acyltransferase (docosanoyl-CoA) | coenzyme A + 3-oxotetracosanoyl-CoA => acetyl-CoA + docosanoyl-CoA | peroxisome | 2.3.1.16 | Hanpo2_16634 or Hanpo2_93183 | 12697341
r_2240: acyl-CoA oxidase (docosanoyl-CoA) | oxygen + docosanoyl-CoA => hydrogen peroxide + trans-docos-2-enoyl-CoA | peroxisome | 1.3.3.6 | Hanpo2_15513 | 12697341
r_2289: acetyl-CoA C-acyltransferase (cis-tetradec-7-enoyl-CoA) | coenzyme A + 3-oxo-cis-hexadec-9-enoyl-CoA => acetyl-CoA + cis-tetradec-7-enoyl-CoA | peroxisome | 2.3.1.16 | Hanpo2_16634 or Hanpo2_93183 | 12697341
r_2243: acyl-CoA oxidase (cis-tetradec-7-enoyl-CoA) | oxygen + cis-tetradec-7-enoyl-CoA => hydrogen peroxide + trans-2,cis-7-tetradecadienoyl-CoA | peroxisome | 1.3.3.6 | Hanpo2_15513 | 12697341
r_2290: acetyl-CoA C-acyltransferase (cis-dodec-5-enoyl-CoA) | coenzyme A + 3-oxo-cis-tetradec-7-enoyl-CoA => acetyl-CoA + cis-dodec-5-enoyl-CoA | peroxisome | 2.3.1.16 | Hanpo2_16634 or Hanpo2_93183 | 12697341
r_2244: acyl-CoA oxidase (cis-dodec-5-enoyl-CoA) | oxygen + cis-dodec-5-enoyl-CoA => hydrogen peroxide + trans-2,cis-5-dodecadienoyl-CoA | peroxisome | 1.3.3.6 | Hanpo2_15513 | 12697341
r_2291: acetyl-CoA C-acyltransferase (cis-dec-3-enoyl-CoA) | coenzyme A + 3-oxo-cis-dodec-5-enoyl-CoA => acetyl-CoA + cis-dec-3-enoyl-CoA | peroxisome | 2.3.1.16 | Hanpo2_16634 or Hanpo2_93183 | 12697341
r_2292: acetyl-CoA C-acyltransferase (cis-hexadec-7-enoyl-CoA) | coenzyme A + 3-oxo-cis-octadec-9-enoyl-CoA => acetyl-CoA + cis-hexadec-7-enoyl-CoA | peroxisome | 2.3.1.16 | Hanpo2_16634 or Hanpo2_93183 | 12697341
r_2246: acyl-CoA oxidase (cis-hexadec-7-enoyl-CoA) | oxygen + cis-hexadec-7-enoyl-CoA => hydrogen peroxide + trans-2,cis-7-hexadecadienoyl-CoA | peroxisome | 1.3.3.6 | Hanpo2_15513 | 12697341
r_2293: acetyl-CoA C-acyltransferase (cis-tetradec-5-enoyl-CoA) | coenzyme A + 3-oxo-cis-hexadec-7-enoyl-CoA => acetyl-CoA + cis-tetradec-5-enoyl-CoA | peroxisome | 2.3.1.16 | Hanpo2_16634 or Hanpo2_93183 | 12697341
r_2247: acyl-CoA oxidase (cis-tetradec-5-enoyl-CoA) | oxygen + cis-tetradec-5-enoyl-CoA => hydrogen peroxide + trans-2,cis-5-tetradecadienoyl-CoA | peroxisome | 1.3.3.6 | Hanpo2_15513 | 12697341
r_2294: acetyl-CoA C-acyltransferase (cis-dodec-3-enoyl-CoA) | coenzyme A + 3-oxo-cis-tetradec-5-enoyl-CoA => acetyl-CoA + cis-dodec-3-enoyl-CoA | peroxisome | 2.3.1.16 | Hanpo2_16634 or Hanpo2_93183 | 12697341